# glutamate racemase (Glutamate racemase, murI, UniProt Q02G12)

Organism: Pseudomonas aeruginosa UCBPP-PA14
EC: 5.1.1.3

## Reactions catalysed
L-Glutamic acid <=> D-Glutamic acid

## Function
Provides the (R)-glutamate required for cell wall biosynthesis.